MNXR111996: R08451

Reaction: H(+) + (-)-demecolcine + formate = N-Formyldemecolcine + H2O
Mass and charge balanced.
EC numbers: 3.5.1

The same reaction in each source database:
- KEGG R08451: N-Formyldemecolcine + H2O <=> Demecolcine + Formate
- MetaCyc RXN-13557: N-formyldemecolcine + H2O => demecolcine + formate
- ModelSEED rxn15738 (R08451): H2O + N-Formyldemecolcine = Formate + Colcemid
